Curated chemical-gene interactions, Comparative Toxicogenomics Database
Organism: Homo sapiens

The compound results in increased activity of protein:
- CASP3, CASP9 (PMID 33630204)

The compound results in increased expression of protein:
- BAX (PMID 33630204)

The compound results in decreased expression of protein:
- BCL2 (PMID 33630204)

The compound binds to protein:
- VDAC1 (PMID 33630204)

Effects on cell and tissue processes:
- Acetylcysteine inhibits the reaction [the compound results in increased apoptotic process], in HeLa Cells (PMID 33630204)
- the compound affects apoptotic process, in Liver, Cell Line (PMID 33630204)
- the compound results in increased apoptotic process, in HeLa Cells (PMID 33630204)
- the compound results in increased apoptotic process, in Hep G2 Cells (PMID 33630204)
- the compound results in increased apoptotic process, in Esophagus, Cell Line, Tumor (PMID 33630204)
- the compound results in increased apoptotic process, in Urinary Bladder, Cell Line, Tumor (PMID 33630204)
- the compound affects cellular metabolic process, in Liver, Cell Line (PMID 33630204)
- the compound results in decreased cellular metabolic process, in HeLa Cells (PMID 33630204)
- the compound results in decreased cellular metabolic process, in Hep G2 Cells (PMID 33630204)
- the compound results in decreased cellular metabolic process, in Esophagus, Cell Line, Tumor (PMID 33630204)
- the compound results in decreased cellular metabolic process, in Urinary Bladder, Cell Line, Tumor (PMID 33630204)
- Acetylcysteine inhibits the reaction [[the compound affects reactive oxygen species metabolic process] which results in increased abundance of Reactive Oxygen Species], in HeLa Cells (PMID 33630204)
- the compound affects reactive oxygen species metabolic process, in HeLa Cells (PMID 33630204)
- the compound affects reactive oxygen species metabolic process, in Liver, Cell Line (PMID 33630204)
- [the compound affects reactive oxygen species metabolic process] which affects the abundance of Reactive Oxygen Species, in Liver, Cell Line (PMID 33630204)
- [the compound affects reactive oxygen species metabolic process] which results in increased abundance of Reactive Oxygen Species, in HeLa Cells (PMID 33630204)
- the compound affects regulation of mitochondrial membrane potential, in HeLa Cells, Mitochondria (PMID 33630204)
- the compound affects regulation of mitochondrial membrane potential, in Liver, Cell Line, Mitochondria (PMID 33630204)

Compound: Hemocyanins (MeSH D006433)
